methyl 2-benzoylbenzoate
Homo sapiens, Comparative Toxicogenomics Database, MeSH C000616131

Methyl 2-benzoylbenzoate results in increased activity of protein:
- NR1I3 (PMID 28927721)
